ZNF699: pathway-derived functional interactions
Reactome functional interaction network. Organism: Homo sapiens.

ZNF699 is acted on by [expression control] ZNF274.